spermine nitric oxide complex
Rattus norvegicus, Comparative Toxicogenomics Database, MeSH C091861

Spermine nitric oxide complex results in decreased activity of protein:
- Casp3 (PMID 12006578)

Spermine nitric oxide complex results in increased expression of mRNA:
- Hmox1 (PMID 15582353)

Interactions in context:
- [spermine nitric oxide complex results in increased expression of HMOX1 mRNA] which results in decreased susceptibility to Cadmium Chloride (PMID 15582353)

Effects on cell and tissue processes:
- [spermine nitric oxide complex results in increased abundance of Nitric Oxide] which results in increased apoptotic DNA fragmentation, in Kidney Glomerulus, Mesangial Cells, Cells, Cultured (PMID 8982730)
- spermine nitric oxide complex inhibits the reaction [Glycochenodeoxycholic Acid results in increased apoptotic process], in Hepatocytes (PMID 12006578)
- [spermine nitric oxide complex results in increased abundance of Nitric Oxide] which results in increased apoptotic process, in Kidney Glomerulus, Mesangial Cells, Cells, Cultured (PMID 8982730)
- spermine nitric oxide complex inhibits the reaction [p-Methoxy-N-methylphenethylamine results in increased leukocyte tethering or rolling], in Venules, Leukocytes (PMID 8548905)
- spermine nitric oxide complex results in decreased positive regulation of cell population proliferation, in Coronary Vessels, Endothelial Cells, Cells, Cultured (PMID 14871555)
- 1,3-dihydroxy-4,4,5,5-tetramethyl-2-(4-carboxyphenyl)tetrahydroimidazole inhibits the reaction [spermine nitric oxide complex results in increased positive regulation of mitochondrial depolarization], in Myocytes, Cardiac, Cells, Cultured (PMID 22226756)
- Ascorbic Acid inhibits the reaction [spermine nitric oxide complex inhibits the reaction [Atractyloside results in increased positive regulation of mitochondrial depolarization]], in Myocytes, Cardiac, Cells, Cultured (PMID 22226756)
- Cyclosporine inhibits the reaction [spermine nitric oxide complex results in increased positive regulation of mitochondrial depolarization], in Myocytes, Cardiac, Cells, Cultured (PMID 22226756)
- Dithiothreitol inhibits the reaction [spermine nitric oxide complex results in increased positive regulation of mitochondrial depolarization], in Myocytes, Cardiac, Cells, Cultured (PMID 22226756)
- Ethylmaleimide inhibits the reaction [spermine nitric oxide complex inhibits the reaction [Atractyloside results in increased positive regulation of mitochondrial depolarization]], in Myocytes, Cardiac, Cells, Cultured (PMID 22226756)
- Ethylmaleimide inhibits the reaction [spermine nitric oxide complex results in increased positive regulation of mitochondrial depolarization], in Myocytes, Cardiac, Cells, Cultured (PMID 22226756)
- manganese(III)-tetrakis(4-benzoic acid)porphyrin inhibits the reaction [spermine nitric oxide complex results in increased positive regulation of mitochondrial depolarization], in Myocytes, Cardiac, Cells, Cultured (PMID 22226756)
- spermine nitric oxide complex inhibits the reaction [Atractyloside results in increased positive regulation of mitochondrial depolarization], in Myocytes, Cardiac, Cells, Cultured (PMID 22226756)
- spermine nitric oxide complex results in increased positive regulation of mitochondrial depolarization, in Myocytes, Cardiac, Cells, Cultured (PMID 22226756)
- 1,3-dihydroxy-4,4,5,5-tetramethyl-2-(4-carboxyphenyl)tetrahydroimidazole inhibits the reaction [spermine nitric oxide complex results in increased positive regulation of mitochondrial membrane permeability], in Myocytes, Cardiac, Cells, Cultured (PMID 22226756)
- Ascorbic Acid inhibits the reaction [spermine nitric oxide complex inhibits the reaction [Atractyloside results in increased positive regulation of mitochondrial membrane permeability]], in Myocytes, Cardiac, Cells, Cultured (PMID 22226756)
- Cyclosporine inhibits the reaction [spermine nitric oxide complex results in increased positive regulation of mitochondrial membrane permeability], in Myocytes, Cardiac, Cells, Cultured (PMID 22226756)
- Dithiothreitol inhibits the reaction [spermine nitric oxide complex results in increased positive regulation of mitochondrial membrane permeability], in Myocytes, Cardiac, Cells, Cultured (PMID 22226756)
- Ethylmaleimide inhibits the reaction [spermine nitric oxide complex inhibits the reaction [Atractyloside results in increased positive regulation of mitochondrial membrane permeability]], in Myocytes, Cardiac, Cells, Cultured (PMID 22226756)
- Ethylmaleimide inhibits the reaction [spermine nitric oxide complex results in increased positive regulation of mitochondrial membrane permeability], in Myocytes, Cardiac, Cells, Cultured (PMID 22226756)
- manganese(III)-tetrakis(4-benzoic acid)porphyrin inhibits the reaction [spermine nitric oxide complex results in increased positive regulation of mitochondrial membrane permeability], in Myocytes, Cardiac, Cells, Cultured (PMID 22226756)
- spermine nitric oxide complex inhibits the reaction [Atractyloside results in increased positive regulation of mitochondrial membrane permeability], in Myocytes, Cardiac, Cells, Cultured (PMID 22226756)
- spermine nitric oxide complex results in increased positive regulation of mitochondrial membrane permeability, in Myocytes, Cardiac, Cells, Cultured (PMID 22226756)
- 2-(3,4-dimethoxybenzyl)-7-(1-(1-hydroxyethyl)-4-phenylbutyl)-5-methylimidazo(5,1-f)(1,2,4)triazin-4 (3H)-one promotes the reaction [spermine nitric oxide complex results in increased vasodilation], in Pulmonary Artery (PMID 24899690)
- 2-(3,4-dimethoxybenzyl)-7-(1-(1-hydroxyethyl)-4-phenylbutyl)-5-methylimidazo(5,1-f)(1,2,4)triazin-4 (3H)-one promotes the reaction [spermine nitric oxide complex results in increased vasodilation], in Aorta (PMID 24899690)
- Diatrizoate Meglumine inhibits the reaction [spermine nitric oxide complex results in increased vasodilation], in Kidney, Arteries (PMID 9647448)
- Iohexol inhibits the reaction [spermine nitric oxide complex results in increased vasodilation], in Kidney, Arteries (PMID 9647448)
- Oxygen deficiency inhibits the reaction [2-(3,4-dimethoxybenzyl)-7-(1-(1-hydroxyethyl)-4-phenylbutyl)-5-methylimidazo(5,1-f)(1,2,4)triazin-4 (3H)-one promotes the reaction [spermine nitric oxide complex results in increased vasodilation]], in Pulmonary Artery (PMID 24899690)
- Oxygen deficiency inhibits the reaction [2-(3,4-dimethoxybenzyl)-7-(1-(1-hydroxyethyl)-4-phenylbutyl)-5-methylimidazo(5,1-f)(1,2,4)triazin-4 (3H)-one promotes the reaction [spermine nitric oxide complex results in increased vasodilation]], in Aorta (PMID 24899690)
- spermine nitric oxide complex results in increased vasodilation, in Kidney, Arteries (PMID 9647448)
- spermine nitric oxide complex results in increased vasodilation, in Pulmonary Artery (PMID 24899690)
- spermine nitric oxide complex results in increased vasodilation, in Aorta (PMID 24899690)
